Participants:
- 3-(4-hydroxyphenyl)pyruvate: CHEBI:36242; formula C9H7O4, charge -1; SMILES O=C([O-])C(=O)Cc1ccc(O)cc1
- L-kynurenine [L-kynurenine zwitterion]: CHEBI:57959; formula C10H12N2O3, charge 0; SMILES Nc1ccccc1C(=O)C[C@H]([NH3+])C(=O)[O-]
- kynurenate: CHEBI:58454; formula C10H6NO3, charge -1; SMILES O=C([O-])c1cc(O)c2ccccc2n1
- L-tyrosine [L-tyrosine zwitterion]: CHEBI:58315; formula C9H11NO3, charge 0; SMILES [NH3+][C@@H](Cc1ccc(O)cc1)C(=O)[O-]
- H2O [water]: CHEBI:15377; formula H2O, charge 0; SMILES O
Reaction SMILES (left to right): O=C([O-])C(=O)CC1=CC=C(O)C=C1.NC1=CC=CC=C1C(=O)C[C@H]([NH3+])C(=O)[O-]>>O=C([O-])C1=NC2=C(C=CC=C2)C(O)=C1.[NH3+][C@@H](CC1=CC=C(O)C=C1)C(=O)[O-].[H]O[H]
Status: approved, chemically balanced.

Enzymes curated in Swiss-Prot (1 proteins, 1 organisms):
- Aedes aegypti (Yellowfever mosquito) (Culex aegypti): KAT, Kynurenine aminotransferase (Q17CS8; experimental; PMID:15556614)

Literature: PMID:15556614

These participants make up RHEA:66100: 3-(4-hydroxyphenyl)pyruvate + L-kynurenine = kynurenate + L-tyrosine + H2O
Comment: Mutli-step reaction: RHEA:66104 + RHEA:42452
